Tetrachlorodibenzodioxin (part 34 of 41)
Mus musculus, Comparative Toxicogenomics Database, MeSH D013749

- [Tetrachlorodibenzodioxin co-treated with Ethinyl Estradiol] results in increased expression of PTS mRNA (PMID 17942748)
- [Tetrachlorodibenzodioxin co-treated with Ethinyl Estradiol] results in increased expression of PUDP mRNA (PMID 17942748)
- [TIPARP gene mutant form results in increased susceptibility to Tetrachlorodibenzodioxin] which results in increased expression of PUM2 mRNA (PMID 25975270)
- [Tetrachlorodibenzodioxin co-treated with Ethinyl Estradiol] results in increased expression of PURB mRNA (PMID 17942748)
- [Tetrachlorodibenzodioxin co-treated with Ethinyl Estradiol] results in increased expression of PUS1 mRNA (PMID 17942748)
- [TIPARP gene mutant form results in increased susceptibility to Tetrachlorodibenzodioxin] which results in decreased expression of PUS7 mRNA (PMID 25975270)
- [Tetrachlorodibenzodioxin co-treated with Ethinyl Estradiol] results in increased expression of PXK mRNA (PMID 17942748)
- [Tetrachlorodibenzodioxin co-treated with Ethinyl Estradiol] results in increased expression of PXMP2 mRNA (PMID 17942748)
- [Tetrachlorodibenzodioxin co-treated with Ethinyl Estradiol] results in increased expression of PYCR1 mRNA (PMID 17942748)
- [Tetrachlorodibenzodioxin co-treated with Ethinyl Estradiol] results in increased expression of PYGL mRNA (PMID 17942748)
- [Tetrachlorodibenzodioxin co-treated with Ethinyl Estradiol] results in increased expression of PYGM mRNA (PMID 17942748)
- [Tetrachlorodibenzodioxin co-treated with Ethinyl Estradiol] results in increased expression of PZP mRNA (PMID 17942748)
- [Tetrachlorodibenzodioxin co-treated with Ethinyl Estradiol] results in increased expression of QARS1 mRNA (PMID 17942748)
- [Tetrachlorodibenzodioxin co-treated with Ethinyl Estradiol] results in increased expression of QPCTL mRNA (PMID 17942748)
- [Tetrachlorodibenzodioxin co-treated with Ethinyl Estradiol] results in increased expression of QRSL1 mRNA (PMID 17942748)
- [Tetrachlorodibenzodioxin co-treated with Lipopolysaccharides] results in increased methylation of QSOX1 gene (PMID 21212295)
- [Tetrachlorodibenzodioxin co-treated with Ethinyl Estradiol] results in increased expression of QTRT1 mRNA (PMID 17942748)
- [Tetrachlorodibenzodioxin co-treated with Ethinyl Estradiol] results in increased expression of RAB11A mRNA (PMID 17942748)
- [Tetrachlorodibenzodioxin co-treated with Ethinyl Estradiol] results in increased expression of RAB14 mRNA (PMID 17942748)
- [Tetrachlorodibenzodioxin co-treated with Ethinyl Estradiol] results in increased expression of RAB18 mRNA (PMID 17942748)
- [Tetrachlorodibenzodioxin co-treated with Ethinyl Estradiol] results in increased expression of RAB20 mRNA (PMID 17942748)
- [Tetrachlorodibenzodioxin co-treated with Ethinyl Estradiol] results in increased expression of RAB22A mRNA (PMID 17942748)
- [Tetrachlorodibenzodioxin affects the methylation of RAB27A intron] which results in decreased expression of RAB27A mRNA (PMID 33017471, 33017471)
- [TIPARP gene mutant form results in increased susceptibility to Tetrachlorodibenzodioxin] which results in decreased expression of RAB27A mRNA (PMID 25975270)
- [Tetrachlorodibenzodioxin co-treated with Ethinyl Estradiol] results in increased expression of RAB28 mRNA (PMID 17942748)
- [Tetrachlorodibenzodioxin co-treated with Ethinyl Estradiol] results in increased expression of RAB29 mRNA (PMID 17942748)
- [TIPARP gene mutant form results in increased susceptibility to Tetrachlorodibenzodioxin] which results in decreased expression of RAB2B mRNA (PMID 25975270)
- [TIPARP gene mutant form results in increased susceptibility to Tetrachlorodibenzodioxin] which results in increased expression of RAB36 mRNA (PMID 25975270)
- [TIPARP gene mutant form results in increased susceptibility to Tetrachlorodibenzodioxin] which results in decreased expression of RAB3A mRNA (PMID 25975270)
- [Tetrachlorodibenzodioxin co-treated with Ethinyl Estradiol] results in increased expression of RAB3C mRNA (PMID 17942748)
- [TIPARP gene mutant form results in increased susceptibility to Tetrachlorodibenzodioxin] which results in decreased expression of RAB3GAP1 mRNA (PMID 25975270)
- [Tetrachlorodibenzodioxin co-treated with Ethinyl Estradiol] results in increased expression of RAB4A mRNA (PMID 17942748)
- [Tetrachlorodibenzodioxin co-treated with Ethinyl Estradiol] results in increased expression of RAB6A mRNA (PMID 17942748)
- [Tetrachlorodibenzodioxin co-treated with Ethinyl Estradiol] results in increased expression of RAB7 mRNA (PMID 17942748)
- [Tetrachlorodibenzodioxin co-treated with Ethinyl Estradiol] results in increased expression of RAB8A mRNA (PMID 17942748)
- [Tetrachlorodibenzodioxin co-treated with Ethinyl Estradiol] results in increased expression of RABEP1 mRNA (PMID 17942748)
- [Tetrachlorodibenzodioxin co-treated with Ethinyl Estradiol] results in increased expression of RABIF mRNA (PMID 17942748)
- [TIPARP gene mutant form results in increased susceptibility to Tetrachlorodibenzodioxin] which results in decreased expression of RABL6 mRNA (PMID 25975270)
- [Tetrachlorodibenzodioxin co-treated with Ethinyl Estradiol] results in increased expression of RACGAP1 mRNA (PMID 17942748)
- [Decitabine co-treated with Tetrachlorodibenzodioxin] results in decreased expression of RACK1 mRNA (PMID 15251184)
- [Tetrachlorodibenzodioxin co-treated with Ethinyl Estradiol] results in increased expression of RAD1 mRNA (PMID 17942748)
- [TIPARP gene mutant form results in increased susceptibility to Tetrachlorodibenzodioxin] which results in decreased expression of RAD1 mRNA (PMID 25975270)
- [TIPARP gene mutant form results in increased susceptibility to Tetrachlorodibenzodioxin] which results in decreased expression of RAD17 mRNA (PMID 25975270)
- [Tetrachlorodibenzodioxin co-treated with Ethinyl Estradiol] results in increased expression of RAD51AP1 mRNA (PMID 17942748)
- [Tetrachlorodibenzodioxin co-treated with Ethinyl Estradiol] results in decreased expression of RAD51B mRNA (PMID 17942748)
- [Tetrachlorodibenzodioxin co-treated with Ethinyl Estradiol] results in increased expression of RAD9A mRNA (PMID 17942748)
- [Tetrachlorodibenzodioxin co-treated with Ethinyl Estradiol] results in increased expression of RAE1 mRNA (PMID 17942748)
- [Tetrachlorodibenzodioxin co-treated with Ethinyl Estradiol] results in decreased expression of RAET1C mRNA (PMID 17942748)
- Tetrachlorodibenzodioxin promotes the reaction [Dimethylnitrosamine results in increased expression of RAF1 protein] (PMID 11884234, 19555203)
- [Tetrachlorodibenzodioxin co-treated with Ethinyl Estradiol] results in increased expression of RAI14 mRNA (PMID 17942748)
- [Tetrachlorodibenzodioxin co-treated with Ethinyl Estradiol] results in increased expression of RALA mRNA (PMID 17942748)
- [Tetrachlorodibenzodioxin co-treated with Ethinyl Estradiol] results in increased expression of RALB mRNA (PMID 17942748)
- [Tetrachlorodibenzodioxin co-treated with Ethinyl Estradiol] results in increased expression of RALGDS mRNA (PMID 17942748)
- [Tetrachlorodibenzodioxin co-treated with Lipopolysaccharides] results in decreased expression of RALGDS mRNA (PMID 21212295)
- [Tetrachlorodibenzodioxin co-treated with Ethinyl Estradiol] results in increased expression of RAMP2 mRNA (PMID 17942748)
- Decitabine promotes the reaction [Tetrachlorodibenzodioxin results in increased expression of RAMP3 mRNA] (PMID 15251184)
- [Tetrachlorodibenzodioxin co-treated with Ethinyl Estradiol] results in increased expression of RANBP1 mRNA (PMID 17942748)
- [Tetrachlorodibenzodioxin co-treated with Ethinyl Estradiol] results in increased expression of RANBP10 mRNA (PMID 17942748)
- [Tetrachlorodibenzodioxin co-treated with Ethinyl Estradiol] results in increased expression of RANGAP1 mRNA (PMID 17942748)
- [Tetrachlorodibenzodioxin affects the methylation of RAP1GAP2 intron] which results in decreased expression of RAP1GAP2 mRNA (PMID 33017471, 33017471)
- [Tetrachlorodibenzodioxin co-treated with Ethinyl Estradiol] results in increased expression of RAP1GDS1 mRNA (PMID 17942748)
- [Tetrachlorodibenzodioxin co-treated with Ethinyl Estradiol] results in increased expression of RAP2B mRNA (PMID 17942748)
- [TIPARP gene mutant form results in increased susceptibility to Tetrachlorodibenzodioxin] which results in decreased expression of RAPGEF5 mRNA (PMID 25975270)
- [Tetrachlorodibenzodioxin co-treated with Ethinyl Estradiol] results in increased expression of RARA mRNA (PMID 17942748)
- [Tretinoin co-treated with Tetrachlorodibenzodioxin] results in increased expression of RARA protein (PMID 40024514)
- Tetrachlorodibenzodioxin inhibits the reaction [Tretinoin results in increased expression of RARB mRNA] (PMID 7864861)
- RARG results in increased susceptibility to Tetrachlorodibenzodioxin (PMID 21807577)
- [Tetrachlorodibenzodioxin co-treated with Ethinyl Estradiol] results in increased expression of RASA2 mRNA (PMID 17942748)
- [Tetrachlorodibenzodioxin co-treated with Ethinyl Estradiol] results in increased expression of RASD1 mRNA (PMID 17942748)
- [Tetrachlorodibenzodioxin co-treated with Ethinyl Estradiol] results in increased expression of RASGRF1 mRNA (PMID 17942748)
- [Tetrachlorodibenzodioxin co-treated with Ethinyl Estradiol] results in increased expression of RASL11B mRNA (PMID 17942748)
- [TIPARP gene mutant form results in increased susceptibility to Tetrachlorodibenzodioxin] which results in decreased expression of RASL11B mRNA (PMID 25975270)
- [Tetrachlorodibenzodioxin co-treated with Ethinyl Estradiol] results in increased expression of RASSF1 mRNA (PMID 17942748)
- [TIPARP gene mutant form results in increased susceptibility to Tetrachlorodibenzodioxin] which results in decreased expression of RASSF4 mRNA (PMID 25975270)
- [Tetrachlorodibenzodioxin affects the methylation of RASSF6 promoter] which results in increased expression of RASSF6 mRNA (PMID 33017471, 33017471)
- [Tetrachlorodibenzodioxin co-treated with 1,4-bis(2-(3,5-dichloropyridyloxy))benzene] results in increased phosphorylation of RB1 protein (PMID 20637255)
- [Tetrachlorodibenzodioxin co-treated with Ethinyl Estradiol] results in increased expression of RB1 mRNA (PMID 17942748)
- [Tetrachlorodibenzodioxin co-treated with Ethinyl Estradiol] results in increased expression of RBBP4 mRNA (PMID 17942748)
- [Tetrachlorodibenzodioxin co-treated with Ethinyl Estradiol] results in increased expression of RBBP7 mRNA (PMID 17942748)
- [Tetrachlorodibenzodioxin co-treated with Ethinyl Estradiol] results in increased expression of RBKS mRNA (PMID 17942748)
- [Tetrachlorodibenzodioxin co-treated with Ethinyl Estradiol] results in increased expression of RBM12 mRNA (PMID 17942748)
- [Tetrachlorodibenzodioxin co-treated with Ethinyl Estradiol] results in increased expression of RBM13 mRNA (PMID 17942748)
- [Tetrachlorodibenzodioxin co-treated with Ethinyl Estradiol] results in increased expression of RBM3 mRNA (PMID 17942748)
- [Tetrachlorodibenzodioxin co-treated with Ethinyl Estradiol] results in increased expression of RBM4 mRNA (PMID 17942748)
- [Tetrachlorodibenzodioxin co-treated with Ethinyl Estradiol] results in increased expression of RBM6 mRNA (PMID 17942748)
- [Tetrachlorodibenzodioxin co-treated with Ethinyl Estradiol] results in increased expression of RBM8A mRNA (PMID 17942748)
- [Tetrachlorodibenzodioxin co-treated with Ethinyl Estradiol] results in increased expression of RBP2 mRNA (PMID 17942748)
- [Tetrachlorodibenzodioxin co-treated with Ethinyl Estradiol] results in increased expression of RBPJ mRNA (PMID 17942748)
- [Tetrachlorodibenzodioxin co-treated with Ethinyl Estradiol] results in increased expression of RBPMS mRNA (PMID 17942748)
- [TIPARP gene mutant form results in increased susceptibility to Tetrachlorodibenzodioxin] which results in decreased expression of RBSN mRNA (PMID 25975270)
- [Tetrachlorodibenzodioxin co-treated with Ethinyl Estradiol] results in decreased expression of RBX1 mRNA (PMID 17942748)
- [Tetrachlorodibenzodioxin co-treated with Ethinyl Estradiol] results in increased expression of RCC1 mRNA (PMID 17942748)
- [Tetrachlorodibenzodioxin co-treated with Ethinyl Estradiol] results in increased expression of RCC1L mRNA (PMID 17942748)
- [Tetrachlorodibenzodioxin co-treated with Ethinyl Estradiol] results in increased expression of RCHY1 mRNA (PMID 17942748)
- [Tetrachlorodibenzodioxin co-treated with Ethinyl Estradiol] results in increased expression of RCL1 mRNA (PMID 17942748)
- [Tetrachlorodibenzodioxin co-treated with Ethinyl Estradiol] results in increased expression of RCN1 mRNA (PMID 17942748)
- [Tetrachlorodibenzodioxin co-treated with Ethinyl Estradiol] results in increased expression of RCOR2 mRNA (PMID 17942748)
- [Tetrachlorodibenzodioxin co-treated with Ethinyl Estradiol] results in increased expression of RCOR3 mRNA (PMID 17942748)
- [Tetrachlorodibenzodioxin co-treated with Ethinyl Estradiol] results in increased expression of RDH10 mRNA (PMID 17942748)
- [TIPARP gene mutant form results in increased susceptibility to Tetrachlorodibenzodioxin] which results in decreased expression of RDH13 mRNA (PMID 25975270)
- [Tetrachlorodibenzodioxin co-treated with Ethinyl Estradiol] results in increased expression of RDH14 mRNA (PMID 17942748)
- [Tetrachlorodibenzodioxin co-treated with Ethinyl Estradiol] results in increased expression of RDH7 mRNA (PMID 17942748)
- [TIPARP gene mutant form results in increased susceptibility to Tetrachlorodibenzodioxin] which results in decreased expression of RDH9 mRNA (PMID 25975270)
- [Tetrachlorodibenzodioxin co-treated with Ethinyl Estradiol] results in increased expression of RDM1 mRNA (PMID 17942748)
- [Tetrachlorodibenzodioxin co-treated with Ethinyl Estradiol] results in increased expression of REC8 mRNA (PMID 17942748)
- [Tetrachlorodibenzodioxin co-treated with Ethinyl Estradiol] results in increased expression of RECQL mRNA (PMID 17942748)
- [Tetrachlorodibenzodioxin co-treated with Ethinyl Estradiol] results in increased expression of REEP6 mRNA (PMID 17942748)
- Tacrolimus inhibits the reaction [Tetrachlorodibenzodioxin affects the localization of REL protein] (PMID 18172213)
- Tetrachlorodibenzodioxin inhibits the reaction [TNF protein results in increased localization of REL protein] (PMID 12181450)
- 2-(4-morpholinyl)-8-phenyl-4H-1-benzopyran-4-one inhibits the reaction [Tetrachlorodibenzodioxin affects the localization of RELA protein] (PMID 28302560)
- Tacrolimus inhibits the reaction [Tetrachlorodibenzodioxin affects the localization of RELA protein] (PMID 18172886)
- Tetrachlorodibenzodioxin inhibits the reaction [[CpG ODN 1826 binds to and results in increased activity of TLR9 protein] which results in increased activity of RELA protein] (PMID 21097750)
- Tetrachlorodibenzodioxin inhibits the reaction [[Lipopolysaccharides binds to and results in increased activity of TLR4 protein] which results in increased activity of RELA protein] (PMID 21097750)
- Tetrachlorodibenzodioxin inhibits the reaction [Lipopolysaccharides results in increased expression of RELA protein] (PMID 20350561)
- Tetrachlorodibenzodioxin inhibits the reaction [TNF protein results in increased localization of RELA protein] (PMID 12181450)
- Tetrachlorodibenzodioxin promotes the reaction [lipopolysaccharide, E coli O55-B5 results in increased phosphorylation of RELA protein] (PMID 29885354)
- Tetrachlorodibenzodioxin affects the localization of and results in increased activity of RELB protein (PMID 23999131)
- [Tetrachlorodibenzodioxin co-treated with Ethinyl Estradiol] results in increased expression of RELB mRNA (PMID 17942748)
- Tetrachlorodibenzodioxin inhibits the reaction [TNF protein results in increased localization of RELB protein] (PMID 12181450)
- [Tetrachlorodibenzodioxin co-treated with Ethinyl Estradiol] results in increased expression of RELN mRNA (PMID 17942748)
- [Tetrachlorodibenzodioxin co-treated with Ethinyl Estradiol] results in increased expression of RERE mRNA (PMID 17942748)
- [Tetrachlorodibenzodioxin co-treated with Ethinyl Estradiol] results in increased expression of RESP18 mRNA (PMID 17942748)
- [Tetrachlorodibenzodioxin co-treated with Ethinyl Estradiol] results in increased expression of REV1 mRNA (PMID 17942748)
- [Tetrachlorodibenzodioxin co-treated with Ethinyl Estradiol] results in increased expression of REV3L mRNA (PMID 17942748)
- [Tetrachlorodibenzodioxin co-treated with Ethinyl Estradiol] results in increased expression of REXO4 mRNA (PMID 17942748)
- [Tetrachlorodibenzodioxin co-treated with Ethinyl Estradiol] results in increased expression of RFC1 mRNA (PMID 17942748)
- [Tetrachlorodibenzodioxin co-treated with Ethinyl Estradiol] results in increased expression of RFC2 mRNA (PMID 17942748)
- [Tetrachlorodibenzodioxin co-treated with Ethinyl Estradiol] results in increased expression of RFC3 mRNA (PMID 17942748)
- [Tetrachlorodibenzodioxin co-treated with Ethinyl Estradiol] results in increased expression of RFC4 mRNA (PMID 17942748)
- [Tetrachlorodibenzodioxin co-treated with Ethinyl Estradiol] results in increased expression of RFNG mRNA (PMID 17942748)
- [Tetrachlorodibenzodioxin co-treated with Ethinyl Estradiol] results in increased expression of RFXANK mRNA (PMID 17942748)
- [Tetrachlorodibenzodioxin co-treated with Ethinyl Estradiol] results in increased expression of RGL1 mRNA (PMID 17942748)
- [Tetrachlorodibenzodioxin co-treated with Ethinyl Estradiol] results in increased expression of RGMA mRNA (PMID 17942748)
- [TIPARP gene mutant form results in increased susceptibility to Tetrachlorodibenzodioxin] which results in decreased expression of RGP1 mRNA (PMID 25975270)
- [Tetrachlorodibenzodioxin co-treated with Ethinyl Estradiol] results in increased expression of RGS10 mRNA (PMID 17942748)
- TIPARP gene mutant form promotes the reaction [Tetrachlorodibenzodioxin results in decreased expression of RGS16 mRNA] (PMID 34129049)
- [Tetrachlorodibenzodioxin co-treated with Ethinyl Estradiol] results in increased expression of RGS19 mRNA (PMID 17942748)
- [Tetrachlorodibenzodioxin co-treated with Ethinyl Estradiol] results in increased expression of RGS2 mRNA (PMID 17942748)
- [Tetrachlorodibenzodioxin co-treated with Ethinyl Estradiol] results in increased expression of RGS3 mRNA (PMID 17942748)
- [Tetrachlorodibenzodioxin co-treated with Ethinyl Estradiol] results in decreased expression of RGS5 mRNA (PMID 17942748)
- [TIPARP gene mutant form results in increased susceptibility to Tetrachlorodibenzodioxin] which results in decreased expression of RHBDD2 mRNA (PMID 25975270)
- [Tetrachlorodibenzodioxin co-treated with Ethinyl Estradiol] results in increased expression of RHCG mRNA (PMID 17942748)
- [Tetrachlorodibenzodioxin co-treated with Ethinyl Estradiol] results in increased expression of RHEB mRNA (PMID 17942748)
- [Tetrachlorodibenzodioxin co-treated with Ethinyl Estradiol] results in increased expression of RHEBL1 mRNA (PMID 17942748)
- [Tetrachlorodibenzodioxin co-treated with Ethinyl Estradiol] results in increased expression of RHOA mRNA (PMID 17942748)
- [Tetrachlorodibenzodioxin co-treated with Ethinyl Estradiol] results in increased expression of RHOBTB1 mRNA (PMID 17942748)
- [Tetrachlorodibenzodioxin co-treated with Ethinyl Estradiol] results in increased expression of RHOBTB2 mRNA (PMID 17942748)
- [Tetrachlorodibenzodioxin co-treated with Ethinyl Estradiol] results in increased expression of RHOQ mRNA (PMID 17942748)
- [Tetrachlorodibenzodioxin co-treated with Ethinyl Estradiol] results in increased expression of RHOT2 mRNA (PMID 17942748)
- [TIPARP gene mutant form results in increased susceptibility to Tetrachlorodibenzodioxin] which results in increased expression of RHPN2 mRNA (PMID 25975270)
- [Tetrachlorodibenzodioxin co-treated with Ethinyl Estradiol] results in increased expression of RIBC2 mRNA (PMID 17942748)
- [Chlorodiphenyl (54% Chlorine) co-treated with Tetrachlorodibenzodioxin] results in increased expression of RIGI (PMID 24582691)
- [Tetrachlorodibenzodioxin co-treated with Ethinyl Estradiol] results in increased expression of RIGI mRNA (PMID 17942748)
- [TIPARP gene mutant form results in increased susceptibility to Tetrachlorodibenzodioxin] which results in increased expression of RIGI mRNA (PMID 25975270)
- [Tetrachlorodibenzodioxin co-treated with Ethinyl Estradiol] results in increased expression of RING1 mRNA (PMID 17942748)
- [TIPARP gene mutant form results in increased susceptibility to Tetrachlorodibenzodioxin] which results in decreased expression of RINT1 mRNA (PMID 25975270)
- [Tetrachlorodibenzodioxin co-treated with Ethinyl Estradiol] results in increased expression of RIPK1 mRNA (PMID 17942748)
- [Tetrachlorodibenzodioxin co-treated with Ethinyl Estradiol] results in increased expression of RIPK3 mRNA (PMID 17942748)
- [Tetrachlorodibenzodioxin co-treated with Ethinyl Estradiol] results in increased expression of RNASEH1 mRNA (PMID 17942748)
- [Tetrachlorodibenzodioxin co-treated with Ethinyl Estradiol] results in increased expression of RNASEH2A mRNA (PMID 17942748)
- [Tetrachlorodibenzodioxin co-treated with Ethinyl Estradiol] results in increased expression of RNASET2 mRNA (PMID 17942748)
- [Tetrachlorodibenzodioxin co-treated with Ethinyl Estradiol] results in increased expression of RND1 mRNA (PMID 17942748)
- [Tetrachlorodibenzodioxin co-treated with Ethinyl Estradiol] results in increased expression of RNF10 mRNA (PMID 17942748)
- [Tetrachlorodibenzodioxin co-treated with Ethinyl Estradiol] results in increased expression of RNF112 mRNA (PMID 17942748)
- [Tetrachlorodibenzodioxin affects the methylation of RNF125 intron] which results in decreased expression of RNF125 mRNA (PMID 33017471, 33017471)
- [TIPARP gene mutant form results in increased susceptibility to Tetrachlorodibenzodioxin] which results in increased expression of RNF125 mRNA (PMID 25975270)
- [Tetrachlorodibenzodioxin co-treated with Ethinyl Estradiol] results in increased expression of RNF126 mRNA (PMID 17942748)
- [Tetrachlorodibenzodioxin co-treated with Ethinyl Estradiol] results in increased expression of RNF128 mRNA (PMID 17942748)
- [Tetrachlorodibenzodioxin co-treated with Ethinyl Estradiol] results in increased expression of RNF130 mRNA (PMID 17942748)
- [TIPARP gene mutant form results in increased susceptibility to Tetrachlorodibenzodioxin] which results in decreased expression of RNF145 mRNA (PMID 25975270)
- [Tetrachlorodibenzodioxin co-treated with Ethinyl Estradiol] results in increased expression of RNF146 mRNA (PMID 17942748)
- [Tetrachlorodibenzodioxin co-treated with Ethinyl Estradiol] results in increased expression of RNF151 mRNA (PMID 17942748)
- [Tetrachlorodibenzodioxin affects the methylation of RNF157 intron] which results in decreased expression of RNF157 mRNA (PMID 33017471, 33017471)
- [Tetrachlorodibenzodioxin co-treated with Ethinyl Estradiol] results in increased expression of RNF166 mRNA (PMID 17942748)
- [TIPARP gene mutant form results in increased susceptibility to Tetrachlorodibenzodioxin] which results in decreased expression of RNF185 mRNA (PMID 25975270)
- [TIPARP gene mutant form results in increased susceptibility to Tetrachlorodibenzodioxin] which results in decreased expression of RNF24 mRNA (PMID 25975270)
- [Tetrachlorodibenzodioxin affects the methylation of RNF39 intron] which results in decreased expression of RNF39 mRNA (PMID 33017471, 33017471)
- [Tetrachlorodibenzodioxin affects the methylation of RNF43 intron] which results in increased expression of RNF43 mRNA (PMID 33017471, 33017471)
- [Tetrachlorodibenzodioxin co-treated with Ethinyl Estradiol] results in increased expression of RNF6 mRNA (PMID 17942748)
- [Tetrachlorodibenzodioxin co-treated with Ethinyl Estradiol] results in increased expression of RNF8 mRNA (PMID 17942748)
- [Tetrachlorodibenzodioxin co-treated with Ethinyl Estradiol] results in increased expression of RNH1 mRNA (PMID 17942748)
- [Tetrachlorodibenzodioxin co-treated with Ethinyl Estradiol] results in increased expression of RNPEP mRNA (PMID 17942748)
- [Tetrachlorodibenzodioxin co-treated with Ethinyl Estradiol] results in increased expression of RNPS1 mRNA (PMID 17942748)
- [Tetrachlorodibenzodioxin co-treated with Ethinyl Estradiol] results in increased expression of ROBO1 mRNA (PMID 17942748)
- [Tetrachlorodibenzodioxin co-treated with Ethinyl Estradiol] results in increased expression of ROPN1 mRNA (PMID 17942748)
- [Tetrachlorodibenzodioxin co-treated with 2,4,5,2',4',5'-hexachlorobiphenyl co-treated with Diethylhexyl Phthalate co-treated with bisphenol A] results in increased expression of RORC mRNA (PMID 28433925)
- [Tetrachlorodibenzodioxin co-treated with Ethinyl Estradiol] results in increased expression of RPA1 mRNA (PMID 17942748)
- [Tetrachlorodibenzodioxin co-treated with Ethinyl Estradiol] results in increased expression of RPA2 mRNA (PMID 17942748)
- [Tetrachlorodibenzodioxin co-treated with Ethinyl Estradiol] results in increased expression of RPA3 mRNA (PMID 17942748)
- [Tetrachlorodibenzodioxin co-treated with Ethinyl Estradiol] results in increased expression of RPF2 mRNA (PMID 17942748)
- [Tetrachlorodibenzodioxin co-treated with Ethinyl Estradiol] results in increased expression of RPGRIP1 mRNA (PMID 17942748)
- [Tetrachlorodibenzodioxin co-treated with Ethinyl Estradiol] results in increased expression of RPIA mRNA (PMID 17942748)
- [Tetrachlorodibenzodioxin co-treated with Ethinyl Estradiol] results in increased expression of RPL18 mRNA (PMID 17942748)
- [Tetrachlorodibenzodioxin co-treated with Ethinyl Estradiol] results in increased expression of RPL18A mRNA (PMID 17942748)
- [Tetrachlorodibenzodioxin co-treated with Ethinyl Estradiol] results in increased expression of RPL19 mRNA (PMID 17942748)
- [Tetrachlorodibenzodioxin co-treated with Ethinyl Estradiol] results in increased expression of RPL22 mRNA (PMID 17942748)
- [Tetrachlorodibenzodioxin co-treated with Ethinyl Estradiol] results in increased expression of RPL23 mRNA (PMID 17942748)
- [Tetrachlorodibenzodioxin co-treated with Ethinyl Estradiol] results in increased expression of RPL24 mRNA (PMID 17942748)
- [Tetrachlorodibenzodioxin co-treated with Ethinyl Estradiol] results in increased expression of RPL31 mRNA (PMID 17942748)
- [Tetrachlorodibenzodioxin co-treated with Ethinyl Estradiol] results in increased expression of RPL36A mRNA (PMID 17942748)
- [Tetrachlorodibenzodioxin co-treated with Ethinyl Estradiol] results in decreased expression of RPL38 mRNA (PMID 17942748)
- [Tetrachlorodibenzodioxin co-treated with Ethinyl Estradiol] results in increased expression of RPL4 mRNA (PMID 17942748)
- [Tetrachlorodibenzodioxin co-treated with Ethinyl Estradiol] results in increased expression of RPL7A mRNA (PMID 17942748)
- [Tetrachlorodibenzodioxin co-treated with Ethinyl Estradiol] results in increased expression of RPL8 mRNA (PMID 17942748)
- [Tetrachlorodibenzodioxin co-treated with Ethinyl Estradiol] results in increased expression of RPN1 mRNA (PMID 17942748)
- [Tetrachlorodibenzodioxin co-treated with Ethinyl Estradiol] results in increased expression of RPN2 mRNA (PMID 17942748)
- [Tetrachlorodibenzodioxin co-treated with Ethinyl Estradiol] results in increased expression of RPP14 mRNA (PMID 17942748)
- [Tetrachlorodibenzodioxin co-treated with Ethinyl Estradiol] results in increased expression of RPP30 mRNA (PMID 17942748)
- [Tetrachlorodibenzodioxin co-treated with Ethinyl Estradiol] results in increased expression of RPP40 mRNA (PMID 17942748)
- [Tetrachlorodibenzodioxin co-treated with Ethinyl Estradiol] results in increased expression of RPS11 mRNA (PMID 17942748)
- [Tetrachlorodibenzodioxin co-treated with Ethinyl Estradiol] results in increased expression of RPS14 mRNA (PMID 17942748)
- [Tetrachlorodibenzodioxin co-treated with Ethinyl Estradiol] results in increased expression of RPS18 mRNA (PMID 17942748)
- [Tetrachlorodibenzodioxin co-treated with Ethinyl Estradiol] results in increased expression of RPS2 mRNA (PMID 17942748)
- [Tetrachlorodibenzodioxin co-treated with Ethinyl Estradiol] results in increased expression of RPS20 mRNA (PMID 17942748)
- [Tetrachlorodibenzodioxin co-treated with Ethinyl Estradiol] results in increased expression of RPS24 mRNA (PMID 17942748)
- [Tetrachlorodibenzodioxin co-treated with Ethinyl Estradiol] results in increased expression of RPS27 mRNA (PMID 17942748)
- [Tetrachlorodibenzodioxin co-treated with Ethinyl Estradiol] results in increased expression of RPS3A mRNA (PMID 17942748)
- [Tetrachlorodibenzodioxin co-treated with Ethinyl Estradiol] results in increased expression of RPS6KA2 mRNA (PMID 17942748)
- [Tetrachlorodibenzodioxin co-treated with Ethinyl Estradiol] results in increased expression of RPS6KA3 mRNA (PMID 17942748)
- [Tetrachlorodibenzodioxin co-treated with Ethinyl Estradiol] results in increased expression of RPS6KA4 mRNA (PMID 17942748)
- [Tetrachlorodibenzodioxin co-treated with Ethinyl Estradiol] results in increased expression of RPS6KL1 mRNA (PMID 17942748)
- [Tetrachlorodibenzodioxin co-treated with Ethinyl Estradiol] results in increased expression of RPS8 mRNA (PMID 17942748)
- [Tetrachlorodibenzodioxin co-treated with Ethinyl Estradiol] results in increased expression of RPS9 mRNA (PMID 17942748)
- [Tetrachlorodibenzodioxin co-treated with Ethinyl Estradiol] results in increased expression of RPSA mRNA (PMID 17942748)
- [Tetrachlorodibenzodioxin co-treated with Ethinyl Estradiol] results in increased expression of RRAS2 mRNA (PMID 17942748)
- [Tetrachlorodibenzodioxin co-treated with Ethinyl Estradiol] results in increased expression of RRBP1 mRNA (PMID 17942748)
